3-[(3aS,4S,5R,7aS)-5-hydroxy-7a-methyl-1-oxo-octahydro-1H-inden-4-yl]-3-hydroxypropanoyl-CoA (cpd24030) in ModelSEED biochemistry

formula C34H50N7O20P3S, charge -4, mass 1005.0; SMILES CC(C)(COP(=O)([O-])OP(=O)([O-])OC[C@H]1O[C@@H](n2cnc3c(N)ncnc32)[C@H](O)[C@@H]1OP(=O)([O-])[O-])[C@@H](O)C(=O)NCCC(=O)NCCSC(=O)CC(O)[C@@H]1[C@H](O)CC[C@]2(C)C(=O)CC[C@@H]12; InChIKey GXYIOJONRQGUCV-SWBALSFASA-J

MetaCyc CPD-13757

Consumed in:
- 3-[(3aS,4S,5R,7aS)-5-hydroxy-7a-methyl-1-oxo-octahydro-1H-inden-4-yl]-3-hydroxypropanoyl-CoA <=> H2O + (2E)-3-[(3aS,4S,5R,7aS)-5-hydroxy-7a-methyl-1-oxo-octahydro-1H-inden-4-yl]prop-2-enoyl-CoA (rxn23152, EC 4.2.1.-)
- NAD + 3-[(3aS,4S,5R,7aS)-5-hydroxy-7a-methyl-1-oxo-octahydro-1H-inden-4-yl]-3-hydroxypropanoyl-CoA <=> NADH + H+ + 3-[(3aS,4S,5R,7aS)-5-hydroxy-7a-methyl-1-oxo-octahydro-1H-inden-4-yl]-3-oxopropanoyl-CoA (rxn23153, EC 1.1.1.35)